Reaction: Acetyl Isoleucine (Chemspider Id: 9964364) [side 1] = Acetyl Isoleucine (Chemspider Id: 9964364) [side 2]
Mass and charge balanced. Transport between compartments.
Compounds:
- Acetyl Isoleucine (Chemspider Id: 9964364) (MNXM1092513; biggM:acile__L)

The same reaction in each source database:
- BiGG: Acetyl Isoleucine (Chemspider Id: 9964364) [extracellular] = Acetyl Isoleucine (Chemspider Id: 9964364) [cytosol]
- BiGG: Acetyl Isoleucine (Chemspider Id: 9964364) [cytosol] = Acetyl Isoleucine (Chemspider Id: 9964364) [mitochondrion]
- BiGG: Acetyl Isoleucine (Chemspider Id: 9964364) [model boundary] = Acetyl Isoleucine (Chemspider Id: 9964364) [extracellular]

Names: Transport of Acetyl Isoleucine, Extracellular; Transport of Acetyl Isoleucine, Intracellular; Exchange of Acetyl Isoleucine

Source identifiers: BiGG ACILEte, BiGG ACILEtm, BiGG EX_acile__L_e
MetaNetX MNXR154204
